Ortholog: caprin-1
KEGG ortholog K18743
Symbol: CAPRIN1, GPIAP1

Diseases:
- Syndromic neurodevelopmental disorder (H02459)
- Childhood-onset neurodegeneration with cerebellar ataxia and cognitive decline (H02741)

Functional classification:
- KEGG Orthology (KO) > Brite Hierarchies > Protein families: genetic information processing > Messenger RNA biogenesis
- Messenger RNA biogenesis > Eukaryotic type > mRNA surveillance and transport factors > Factors involved in mRNA localization > Other mRNA localization factors

Genes in model organisms:
- Homo sapiens (human): CAPRIN1
- Mus musculus (house mouse): Caprin1
- Drosophila melanogaster (fruit fly): Capr
- Rattus norvegicus (rat): Caprin1
- Danio rerio (zebrafish): caprin1b, caprin1a

References:
- Shiina N and Tokunaga M. RNA granule protein 140 (RNG140), a paralog of RNG105 localized to distinct RNA granules in neuronal dendrites in the adult vertebrate brain. J Biol Chem 285:24260-9 (2010) doi:10.1074/jbc.M110.108944
